SynGO synapse annotation of Rpl17
GO-CAM causal activity model. Organism: Mus musculus.
Rationale: 14/5/2018 Pim rule: NAS_CPLX_2 rationale: Polyribosomes are present in dendritic spines (PMID:12165474, electron microscopy). The ribosome is the central holoenzyme in the process of "translation (GO:0006412)". RL17 is a generally accepted constituent of the ribosome that together with other ribosomal subunits contributes to the intrinsic activity of the ribosomal complex.. No functions of RL17 are known independent from the ribosomal complex. Inference to term "translation (GO:0006412)" occurs_in "postsynapse (GO:0098794:)" is trivial. C_ref CC: PMID:12165474 (dendritic spine head) P_inf CC: SynGO ID #3144, #605 P_inf CC additional: - Bayes et al.(2012), PMID:23071613, TableS1, prep:psd - Distler et al.(2014), PMID:25211037, Table S1, prep:synapse Complex membership: RL17 protein is a fixed member of the 60S ribosomal subunit complex. - Shown in crystal structure (PMID:28138070, see Fig.1, name: ul22) - GO annotations to "structural constituent of ribosome (GO:0003735)" (ISO and IEA). Experimental description: "In-depth protein profiling of the postsynaptic density from mouse hippocampus using data-independent acquisition proteomics."

Annotated activities:
1. activity of Rpl17 [author statement without traceable support: PMID 25211037]
   part of: translation at postsynapse [PMID 25211037]

Gene products: Rpl17